Relations of Homo sapiens ALG5 in Comparative Toxicogenomics Database, through Pathway Commons

ALG5 is affected by 4,4'-sulfonyldiphenol [PMID 31945527]; Bisphenol B [PMID 34186270]; bisphenol A [PMID 33670352]; bisphenol F [PMID 34186270]; cadmium atom [PMID 35301059, 37325564]; copper(II) sulfate [PMID 19549813]; cyclosporin A [PMID 20106945, 27989131]; dicrotophos [PMID 28302478]; hydrogen peroxide [PMID 20044591]; ivermectin [PMID 32959892]; nickel sulfate [PMID 22714537]; sodium arsenite [PMID 28595984, 34032870]; sunitinib [PMID 31533062]; testosterone [PMID 33359661]; thapsigargin [PMID 22378314, 29453283]; tunicamycin [PMID 22378314, 29453283].